Organism: Pyrobaculum aerophilum (strain ATCC 51768 / DSM 7523 / JCM 9630 / CIP 104966 / NBRC 100827 / IM2)

Member: GTP-dependent dephospho-CoA kinase, gene PAE3284, UniProt Q8ZTF1, EC 2.7.1.237
  3'-dephospho-CoA + GTP = GDP + CoA + H(+) [RHEA:61156]
  Evidence for the pathway: by sequence model
Member: 2-dehydropantoate 2-reductase, gene PAE3409, UniProt Q8ZT70, EC 1.1.1.169
  2-dehydropantoate + NADH + H(+) => (R)-pantoate + NAD(+) [RHEA:61292]
  2-dehydropantoate + NADPH + H(+) => (R)-pantoate + NADP(+) [RHEA:16233]
  Location: Cytoplasm
  Evidence for the pathway: by similarity
Member: Phosphopantetheine adenylyltransferase, gene coaD (PAE0887), UniProt Q8ZY96, EC 2.7.7.3
  (R)-4'-phosphopantetheine + ATP + H(+) = 3'-dephospho-CoA + diphosphate [RHEA:19801]
  Location: Cytoplasm
  Function: Reversibly transfers an adenylyl group from ATP to 4'-phosphopantetheine, yielding dephospho-CoA (dPCoA) and pyrophosphate.
  Evidence for the pathway: by sequence model
Member: 3-methyl-2-oxobutanoate hydroxymethyltransferase, gene panB (PAE3410), UniProt Q8ZT69, EC 2.1.2.11
  (6R)-5,10-methylene-5,6,7,8-tetrahydrofolate + 3-methyl-2-oxobutanoate + H2O = 2-dehydropantoate + (6S)-5,6,7,8-tetrahydrofolate [RHEA:11824]
  Cofactors: Mg(2+)
  Location: Cytoplasm
  Evidence for the pathway: by sequence model

Pathway: coenzyme A biosynthesis (cofactor biosynthesis) in Pyrobaculum aerophilum (strain ATCC 51768 / DSM 7523 / JCM 9630 / CIP 104966 / NBRC 100827 / IM2).
